Glycan: (Gal)3 (GlcNAc)4 (LFuc)1 (Man)3
KEGG glycan G00789

## Properties
  Mass: 1949.8
  Composition: (Gal)3 (GlcNAc)4 (LFuc)1 (Man)3

## References
  Endo T et al. Glycosylation of the variable region of immunoglobulin G--site specific maturation of the sugar chains. Mol Immunol 32:931-40 (1995) PMID:7476998
